# Hyperuricemia
Organism: Homo sapiens
Source: DisGeNet, disease

Members (5):
- ABCG2, ALDH16A1, HPRT1, SLC2A9, SLC5A8